Ligand: CCK-33
Type: peptide

Targets:
- CCK1 receptor [CCKAR] (agonist; human)
- CCK1 receptor [Cckar] (agonist, full agonist; pKd 9.3; rat; PMID 6256771)
- CCK2 receptor [CCKBR] (agonist, full agonist; pIC50 8.8; human; PMID 8349705)